Organism: Mus musculus

Receptors in cell-cell communication lists:
1. Gabbr1 (Gamma-aminobutyric acid type B receptor subunit 1): listed by CellChatDB v2; GABA-B signalling; non-protein signaling; PMID 32871173, 30541966
2. Gabbr2 (Gamma-aminobutyric acid type B receptor subunit 2): listed by CellChatDB v2; GABA-B signalling; non-protein signaling; PMID 32871173, 30541966
3. Gabra1+Gabrb2: listed by CellChatDB v2; GABA-A signalling; non-protein signaling; PMID 34417930, 23038269
4. Gabra1+Gabrb2+Gabrd: listed by CellChatDB v2; GABA-A signalling; non-protein signaling; PMID 34417930, 23038269
5. Gabra1+Gabrb2+Gabrg2: listed by CellChatDB v2; GABA-A signalling; non-protein signaling; PMID 34417930, 23038269
6. Gabra1+Gabrb3: listed by CellChatDB v2; GABA-A signalling; non-protein signaling; PMID 34417930, 23038269
7. Gabra1+Gabrb3+Gabrg2: listed by CellChatDB v2; GABA-A signalling; non-protein signaling; PMID 34417930, 23038269
8. Gabra2+Gabrb3+Gabrg2: listed by CellChatDB v2; GABA-A signalling; non-protein signaling; PMID 34417930, 23038269
9. Gabra3+Gabrb3+Gabre: listed by CellChatDB v2; GABA-A signalling; non-protein signaling; PMID 34417930, 23038269
10. Gabra3+Gabrb3+Gabrg2: listed by CellChatDB v2; GABA-A signalling; non-protein signaling; PMID 34417930, 23038269
11. Gabra3+Gabrb3+Gabrq: listed by CellChatDB v2; GABA-A signalling; non-protein signaling; PMID 34417930, 23038269
12. Gabra4+Gabrb2+Gabrd: listed by CellChatDB v2; GABA-A signalling; non-protein signaling; PMID 34417930, 23038269
13. Gabra4+Gabrb3+Gabrd: listed by CellChatDB v2; GABA-A signalling; non-protein signaling; PMID 34417930, 23038269
14. Gabra4+Gabrb3+Gabrg2: listed by CellChatDB v2; GABA-A signalling; non-protein signaling; PMID 34417930, 23038269
15. Gabra5+Gabrb3+Gabrg2: listed by CellChatDB v2; GABA-A signalling; non-protein signaling; PMID 34417930, 23038269
16. Gabra6+Gabrb3+Gabrd: listed by CellChatDB v2; GABA-A signalling; non-protein signaling; PMID 34417930, 23038269
17. Gabra6+Gabrb3+Gabrg2: listed by CellChatDB v2; GABA-A signalling; non-protein signaling; PMID 34417930, 23038269

Ligand: Slc6a1+Gad1